Compound: Lomefloxacin hydrochloride
KEGG compound C08053

## Properties
- Formula: C17H19F2N3O3. HCl
- Exact mass: 387.1161
- Mol weight: 387.81

## Comment
- Same as: D00873

## Cross-references
- CAS: 98079-52-8
- PubChem: 10253
- ChEBI: 6518
- J-GLOBAL: J252.864I
